Regulon: EutR regulon
Organism: Roseobacter sp. MED193
Source: RegPrecise 3
Regulator type: Transcription factor
Size: 1 genes in 1 operons
Method: comparative genomics reconstruction; positions are relative to the first gene's start codon
Biological process: Ectoine utilization
Regulator family: GntR/MocR
Regulator locus tag: MED193_04751
Regulog: EutR - Rhodobacterales

Regulated operons:
Operon eutR
  Sites: ATTGTGTT-(0)-GATACAAT at -80 (score 6.9); AGAGTTTT-(0)-GATACAAT at -48 (score 5.7); ATTGTAAT-(1)-GGTACAAT at -6 (score 7.4)
  eutR (MED193_04751): Ectoine utilization regulator, GntR/MocR family
